L-ala-L-his (cpd29697) in ModelSEED biochemistry

formula C9H14N4O3, charge 0

Formed in:
- H2O [inside] + ATP [inside] + L-ala-L-his [outside] => ADP [inside] + Phosphate [inside] + H+ [inside] + L-ala-L-his [inside] (rxn30264)
- L-ala-L-his [inside] <=> L-ala-L-his [outside] (rxn30265)
Consumed in:
- H2O + L-ala-L-his <=> L-Alanine + L-Histidine (rxn30239)